Mechanism through which metformin exerts its antitumor effects (A) by reducing the level of insulin in serum to inhibit the PI3K/Akt/mTOR signaling pathway and (B) by activating AMPK to inhibit the mTOR pathway
Metformin and cancer: An existing drug for cancer prevention and therapy. Fuming Zi, et al. Oncol Lett. 2018 Jan;15(1):683-690. PMC5772929, F1

Mechanism through which metformin exerts its antitumor effects (A) by reducing the level of insulin in serum to inhibit the PI3K/Akt/mTOR signaling pathway and (B) by activating AMPK to inhibit the mTOR pathway. P13K, phosphoinositide 3-kinase; mTOR, mechanistic target of rapamycin; AMPK, AMP-activated protein kinase; met, metformin; elF-4E, eukaryotic translation initiation factor 4E; LKB1, liver kinase B1; TSC1/2, tuberous sclerosis proteins 1 and 2 complex; IGF1, insulin-like growth factor 1; IGF1R, IGF1 receptor; 4EBP1, elF-4E-binding protein 1; S6K, ribosomal protein S6 kinase.

Automatic matches of the figure's words to Homo sapiens gene names (unchecked): TSC2, TSC1, RHEB, MTOR, BAD, CCND1
